Relations of Homo sapiens ASB7 in Comparative Toxicogenomics Database, through Pathway Commons
This database curates links between chemicals and genes. Its gene-to-gene pairs are inferred by rule, often only because both genes are linked to the same chemical, so the cited papers may not show a direct effect.

ASB7 has its expression controlled by INS [PMID 28628672].
ASB7 is affected by 3-isobutyl-1-methyl-7H-xanthine [PMID 28628672]; 4,4'-sulfonyldiphenol [PMID 28628672]; Aflatoxin B2 alpha [PMID 30157460]; Arsenic [PMID 25304211]; Lactic Acid [PMID 30851411]; Resveratrol [PMID 23557933]; amiodarone [PMID 19774075]; benzo[e]pyrene [PMID 30157460]; bisphenol A [PMID 31601247]; bisphenol F [PMID 28628672]; copper(II) sulfate [PMID 19549813]; dexamethasone [PMID 28628672]; doxorubicin [PMID 29803840]; formaldehyde [PMID 20655997]; hydralazine [PMID 17183730]; indometacin [PMID 28628672]; methapyrilene [PMID 30157460]; paracetamol [PMID 21420995]; valproic acid [PMID 17183730, 23179753].